Drug: Dexsotalol hydrochloride (USAN)
KEGG drug D03732

Properties:
Formula: C12H20N2O3S. HCl
Exact mass: 308.0961
Mol weight: 308.83

Efficacy:
Antiarrhythmic, Potassium channel blocker

Targets:
KCNH2

Class:
Cardiovascular agent
DG01653  Antiarrhythmics

Classification:
Drug groups > Cardiovascular agent > DG01653  Antiarrhythmics
Target-based classification of drugs > Ion channels > Voltage-gated ion channels > Potassium channels > KCNH2

Cross-references:
CAS: 4549-94-4
PubChem: 17397821
LigandBox: D03732
